Pathway figure: DSB end resection and repair pathway
Paper: Origin, Regulation, and Fitness Effect of Chromosomal Rearrangements in the Yeast Saccharomyces cerevisiae. Xing-Xing Tang, et al. Int J Mol Sci. 2021 Jan;22(2):786. PMC7830279, F1
Automatic matches of the figure's words to Homo sapiens gene names (unchecked): EXO1, RAD51, RAD52

Caption: DSB end resection and repair pathway. After DSB formation, Ku binds to the DSBs and promotes the classic NHEJ pathway. NHEJ generally cause small deletions. The MRX-Sae2 complex initiates the resection and Exo1 extends the resection to expose longer 3′ ssDNA that is bound by RPA to prevent degradation. MMEJ and SSA are two alternative end-joining pathways, both of them can result in deletion or translocation. In the homologous recombination pathway, the 3′ ssDNA is coated with Rad51 and invades the homologous template to form a D-Loop. DNA synthesis is represented by an arrow and newly synthesized DNA by a broken line. Homologous recombination leads to multiple outcomes (non-crossover, crossover, gene conversion, and translocation) depending on what templates were used and in which way the D-Loop was processed. Abbreviations: NHEJ, Nonhomologous end joining; MRX, Mre11-Rad50-Xrs2 complex; RPA, replication protein A; MMEJ, microhomology-mediated end joining; SSA, single strand annealing; SDSA, synthesis-dependent strand annealing; DSBR, double-strand break repair; BIR, break-induced replication; MIR, multi-invasion-induced rearrangement.
